CFLAR (CASP8 and FADD like apoptosis regulator)
Homo sapiens, PhosphoSitePlus regulatory sites

Protein type: Apoptosis
UniProt: O15519

Modified sites with a known effect (7):
- T166 phosphorylation: IHRIDLKtKIQKYKQ | domain DED | function: protein degradation; ubiquitination | process: apoptosis, induced | note: concomitant sensitization of cancer cells to TRAIL-induced apoptosis; required for ROS-dependent degradation of CFLAR;   mutation of T166,  K167 or both ablates ROS-dependent CFLAR  ubiquitination and degradation | PMID 23519470
- K167 ubiquitylation: HRIDLKTkIQKYKQS | domain DED | function: protein degradation; ubiquitination | process: apoptosis, induced | note: concomitant sensitization of cancer cells to TRAIL-induced apoptosis; required for ROS-dependent degradation of CFLAR;   mutation of T166,  K167 or both ablates ROS-dependent CFLAR  ubiquitination and degradation | PMID 23519470; 28218919
- S193 phosphorylation: LQAAIQKsLKDPSNN | function: protein stabilization; ubiquitination | PMID 19343040
- K195 ubiquitylation: AAIQKSLkDPSNNFR | function: protein degradation | process: apoptosis, induced | PMID 23559011; 24013390
- S273 phosphorylation: LLRDTFTsLGYEVQK | domain Peptidase_C14 | function: protein degradation | PMID 19339247
- K351 ubiquitylation: SCPYLAGkPKMFFIQ | function: protein stabilization | process: apoptosis, inhibited | PMID 30361438
- K353 ubiquitylation: PYLAGKPkMFFIQNY | function: protein stabilization | process: apoptosis, inhibited | PMID 30361438
